Possible Homo sapiens genes, matched automatically to the figure's text: CFTR, TLR4, CAV1

Caption: TLR4 activation induces the PI3K-AKT pathway in MΦs, which down-regulates microRNA miR-199a-5p, allowing expression of CAV-1 and subsequent negative feedback on the TLR4 pro-inflammatory cascade (NF-kB/MAPK signaling). In absence of functional CFTR, MΦs have a blunted PI3K/pAKT signaling in response to TLR4 activation, which leads to accumulation of miR-199a-5p. Increased levels of miR-199a-5p, targeting the 3′-UTR of CAV1, interfere with induction of CAV1 in response to inflammatory triggers, ultimately leading to ineffective negative feedback of TLR4 signaling and hyper-inflammation. Celecoxib stimulates the AKT/miR-199a-5p/CAV1 pathway in CF murine and human MΦs, and decreases lung hyper-inflammation in Cftr-deficient mice.
Paper: Pharmacological modulation of the AKT/microRNA-199a-5p/CAV1 pathway ameliorates cystic fibrosis lung hyper-inflammation. Ping-xia Zhang, et al. Nat Commun. 2015;6:6221-6221. PMC4324503, F5
Pathway figure: Pharmacological modulation of the AKT/microRNA-199a-5p/CAV1 pathway ameliorates cystic fibrosis lung hyper-inflammation
